Pathway figure: Gut Microbial Metabolites in Parkinson’s Disease: Implications of Mitochondrial Dysfunction in the Pathogenesis and Treatment
Paper: Gut Microbial Metabolites in Parkinson’s Disease: Implications of Mitochondrial Dysfunction in the Pathogenesis and Treatment. Yixuan Liang, et al. Mol Neurobiol. 2021;58(8):3745-3758. PMC8280023, F3
Possible Homo sapiens genes, matched automatically to the figure's text: FIS1, BAX, OPA1, MFN1
Possible Mus musculus genes, matched automatically to the figure's text: Fis1, Bax, Opa1, Mfn1

Caption: Microbial metabolites affect neuronal mitochondrial function through different pathways in PD. Mitochondria are responsible for the production of adenosine triphosphate (ATP) via the combined efforts of the tricarboxylic acid cycle and the respiratory chain/oxidative phosphorylation system (OxPhos). The respiratory chain is a set of biochemically linked complexes, namely complexes I, II, III, and IV with two electron carriers, namely ubiquinone/CoQ and Cyt c. The energy stored in food was used by the respiratory chain to generate a proton gradient across the mitochondrial inner membrane, while at the same time transferring electrons to oxygen and producing water. The energy of the proton gradient drives ATP synthesis via ATP synthase (complex V). Gut microbial metabolites have multiple regulatory effects on the mitochondrial function, including regulating complex I (TUDCA, NAM, NAD), the Cyt-c-induced caspase-dependent apoptosis pathway (histamine), beta-oxidation and acetylation (SCFA), PINK1/Parkin-induced mitophagy (TUDCA), and mitochondrial dynamics (SCFA). MPTP and rotenone mainly inhibit the function of the mitochondrial respiratory chain by damaging mitochondrial complex I, leading to bioenergetics failure and subsequent cell death, and they are often used as inducers of PD animal and cell models. TUDCA, a taurine-bound form of UDCA, is an anti-apoptotic agent by up-regulating mitophagy. TUDCA can upregulate the expression of PINK1 and parkin to accelerate the clearance of damaged mitochondria, promoting the survival of damaged neurons. Butyrate can prevent mitochondrial energy metabolism defects by providing acetyl-CoA, which participates in the mitochondrial tricarboxylic acid cycle. Mitochondria are dynamic organelles that constantly undergo fission and fusion. The transition to fusion optimizes the function of mitochondria and helps maintain long-term bioenergy capabilities. Conversely, the transition to fission will result in the production of large amounts of mitochondrial fragments and autophagy of the damaged mitochondria. Butyrate increases the expression of fusion protein mRNA and the transcription of fission protein continues to decrease. The guiding effect of SCFAs on mitochondrial dynamics improves the bioenergetic efficiency. acyl-CoA, acyl-coenzyme A; acetyl-CoA, acetyl coenzyme A; ATP, adenosine triphosphate; CoQ, coenzyme Q; Cyt c, cytochrome c; DRP1, dynamin-related protein 1; ERK1/2, extracellular signal-regulated kinase 1/2; Fis1, fission 1; H2R, histamine 2 receptor; *MPP+, 1-methyl-4-phenyl pyridinium ion; MPTP, 1-methyl-4-phenyl-1,2,3,6-tetrahydrodropyridine; NAD, nicotinamide adenine dinucleotide; NADH, reduced form of nicotinamide-adenine dinucleotid; OPA1, optic atrophy 1; PD, Parkinson’s disease; PINK1, phosphatases and tensin homolog deleted on chromosome ten-induced putative kinase 1; ROS, reactive oxygen species; SCFA, short-chain fatty acid; SIRT, sirtuin; TCA, tricarboxylic acid cycle; TUDCA, tauro ursodesoxy cholic acid; UDCA, ursodesoxy cholic acid. *MPP+ is an active metabolite of MPTP, a neurotoxin capable of causing selective destruction of dopaminergic neurons
